Pathway figure: Tubular basis of the salt paradox in the early diabetic kidney
Paper: Pathophysiology of the Diabetic Kidney. Volker Vallon, et al. Compr Physiol. 2011 Jul;1(3):1175-1232. PMC6029262, Figure 14

Caption: Tubular basis of the salt paradox in the early diabetic kidney. (A) In classical physiology, renal function and total body NaCl are linked by several parallel feedback loops. Paths from dietary NaCl to GFR and renal blood flow (RBF) are highlighted (black arrows). Each highlighted path contains only “+” signs or an even number of “−” signs, indicating a positive influence of dietary NaCl on GFR and RBF. Interfering with these processes can alter the strength of this influence, but cannot make it paradoxical. (B) Incorporating tubuloglomerular feedback (TGF) provides a pathway whereby dietary NaCl can inversely impact GFR and RBF via a primary change in proximal (i.e., upstream to macula densa) reabsorption (note the odd number of “−” signs along the dotted path). Thus, GFR and RBF are subject to competing influences in response to changes in dietary NaCl. The NaCl paradox arises when TGF prevails. Adapted with permission from ().
